Candidate Homo sapiens genes, from OCR of the figure and alias matching: MYH9, ATF6, AQP5
Candidate Mus musculus genes, from OCR of the figure and alias matching: Myh9, Atf6, Aqp5

Caption: Molecular mechanism of Sa induces salivary hyposecretion and pulmonary fibrosis in pSS through the ATF6–Myh9 signaling pathway. Sa, sphinganine; pSS, primary Sjögren’s syndrome
Paper: Sphinganine as a potentially relevant metabolite in pulmonary involvement of primary Sjögren’s syndrome. Ting Cui, et al. J Lipid Res. 2026 Jan;67(1). PMC12814850, F10
Pathway figure: Molecular mechanism of Sa induces salivary hyposecretion and pulmonary fibrosis in pSS through the ATF6–Myh9 signaling pathway
